Pathway figure: Synthesis pathway of compounds 11–13 from compound 1
Paper: Synthesis, In Silico and In Vitro Assessment of New Quinazolinones as Anticancer Agents via Potential AKT Inhibition. Ahmed A. Noser, et al. Molecules. 2020 Oct;25(20):4780. PMC7594071, S3

Caption: The synthesis pathway of compounds 11–13 from compound 1.
